Left side:
- L-phenylalanine [L-phenylalanine zwitterion] (outside): CHEBI:58095; formula C9H11NO2, charge 0; SMILES [NH3+][C@@H](Cc1ccccc1)C(=O)[O-]
- glycine [glycine zwitterion] (inside): CHEBI:57305; formula C2H5NO2, charge 0; SMILES [NH3+]CC(=O)[O-]
Right side:
- L-phenylalanine [L-phenylalanine zwitterion] (inside): CHEBI:58095; formula C9H11NO2, charge 0; SMILES [NH3+][C@@H](Cc1ccccc1)C(=O)[O-]
- glycine [glycine zwitterion] (outside): CHEBI:57305; formula C2H5NO2, charge 0; SMILES [NH3+]CC(=O)[O-]
Reaction SMILES (left to right): [NH3+][C@@H](CC1=CC=CC=C1)C(=O)[O-].[NH3+]CC(=O)[O-]>>[NH3+][C@@H](CC1=CC=CC=C1)C(=O)[O-].[NH3+]CC(=O)[O-]
Status: approved, transport across a membrane, chemically balanced.

Enzymes curated in Swiss-Prot (9 proteins, 5 organisms):
- Homo sapiens (Human): SLC7A5, Large neutral amino acids transporter small subunit 1 (Q01650; experimental; PMID:11847106); SLC7A8, Large neutral amino acids transporter small subunit 2 (Q9UHI5; experimental; PMID:11847106)
- Mus musculus (Mouse): Slc7a8, Large neutral amino acids transporter small subunit 2 (Q9QXW9; by similarity); Slc7a5, Large neutral amino acids transporter small subunit 1 (Q9Z127; by similarity)
- Oryctolagus cuniculus (Rabbit): SLC7A5, Large neutral amino acids transporter small subunit 1 (Q7YQK4; by similarity); SLC7A8, Large neutral amino acids transporter small subunit 2 (Q9N1Q4; by similarity)
- Pongo abelii (Sumatran orangutan) (Pongo pygmaeus abelii): SLC7A8, Large neutral amino acids transporter small subunit 2 (Q5RAE3; by similarity)
- Rattus norvegicus (Rat): Slc7a5, Large neutral amino acids transporter small subunit 1 (Q63016; by similarity); Slc7a8, Large neutral amino acids transporter small subunit 2 (Q9WVR6; by similarity)

Literature: PMID:11847106

These participants make up RHEA:71047: L-phenylalanine(out) + glycine(in) = L-phenylalanine(in) + glycine(out)
